Relations of Homo sapiens OR2T33 in Comparative Toxicogenomics Database, through Pathway Commons

OR2T33 is affected by 2-palmitoylglycerol [PMID 37199045]; Resveratrol [PMID 23557933].